# Golgin subfamily A member 2 (gene GOLGA2, UniProt Q08379, HMDBP08435, locus 9q34.11); also called 130 kDa cis-Golgi matrix protein, GM130, GM130 autoantigen, Golgin-95

Organism: Homo sapiens
Location: Peripheral membrane protein; Golgi apparatus; Golgi stack membrane
General function: Replication, recombination and repair
Specific function: Golgi auto-antigen; probably involved in maintaining cis-Golgi structure

## Associated metabolites
Guanosine triphosphate

## References
PMID 15489334, PMID 18669648, PMID 18691976, PMID 15164053, PMID 16964243, PMID 19007248, PMID 16097034, PMID 8315394, PMID 11306556, PMID 18323775